Dimefline hydrochloride (JAN/USAN)
KEGG drug D01288
Also called: Remeflin (TN)

## Properties
* Formula: C20H21NO3. HCl
* Exact mass: 359.1288
* Mol weight: 359.8466

## Efficacy
* Respiratory stimulant

## Classification
* Anatomical Therapeutic Chemical (ATC) classification > R RESPIRATORY SYSTEM > R07 OTHER RESPIRATORY SYSTEM PRODUCTS > R07A OTHER RESPIRATORY SYSTEM PRODUCTS > R07AB Respiratory stimulants > R07AB08 Dimefline

## Comment
* Same as: C12717
* ATC code: R07AB08
* Chemical structure group: DG01121

## Cross-references
* CAS: 2740-04-7
* PubChem: 7848351
* ChEBI: 31495
* LigandBox: D01288
* NIKKAJI: J310.934H
